Pathway figure: REC8 enhances stemness and promotes metastasis of colorectal cancer through BTK/Akt/Beta-catenin signaling pathway
Paper: REC8 enhances stemness and promotes metastasis of colorectal cancer through BTK/Akt/β-catenin signaling pathway. Xue Zhou, et al. Transl Oncol. 2022 Jan;15(1):101305. PMC8662335, F7
Possible Homo sapiens genes, matched automatically to the figure's text: REC8, BTK, CTNNB1

Caption: Figure
